Organism: Homo sapiens

Regulation collected from pathway and interaction resources:
1. Signalling regulators without a cited paper, each activates [this gene product]: BIRC2, CYLD, EIF2AK1, EIF2AK2, ERBIN, HSP90AA1, SLC25A32, SLC39A3, SQSTM1, TMPO, TNFRSF10B, USP16, USP21 [KEGG]
2. Signalling regulators without a cited paper, each inhibits [this gene product]: CASP8 [KEGG]
3. Transcription factors without a cited paper, each regulates transcription of [this gene product]: STAT1 [KEGG, PAZAR, DoRothEA confidence D]
4. hsa-miR-3175 targets the mRNA of [this gene product] [miRTarBase; PMID 34716304]
5. Binding partners, no direction known: CUL4A [BioGRID, HINT, InnateDB; PMID 17630831, 16949367, 20870715, 22157821, 34595758, 21145461]; DDB1 [BioGRID, HINT, IntAct; PMID 21957298, 24558487, 25499532, 28202763, 16949367, 20870715, 22157821, 24412650, 27354282, 27571178, 34339457, 34595758, 35271311]; SAMHD1 [HINT, Lit-BM-17; PMID 23677995, 24336198, 22362772]

Intercellular roles and location: intracellular

Target: DCAF1
Identifier: Q9Y4B6
Protein name: DDB1- and CUL4-associated factor 1